Causal activity model. Organism: Homo sapiens.

1. ubiquitin-like ligase-substrate adaptor activity, enabled by MEGF8 (part of ubiquitin ligase complex) [PMID 42190653]
   input: SMO [PMID 42190653]
   occurs in: plasma membrane [PMID 42190653]
   part of: proteasome-mediated ubiquitin-dependent protein catabolic process (part of negative regulation of smoothened signaling pathway) [PMID 42190653]
   directly positively regulates (+) step 2 (MGRN1 ubiquitin protein ligase activity) [PMID 42190653]
2. ubiquitin protein ligase activity, enabled by MGRN1 (part of ubiquitin ligase complex) [PMID 42190653]
   input: SMO [PMID 42190653]
   occurs in: cytoplasmic side of plasma membrane [PMID 42190653]
   part of: proteasome-mediated ubiquitin-dependent protein catabolic process (part of negative regulation of smoothened signaling pathway) [PMID 42190653]
   directly negatively regulates (-) step 3 (SMO G protein-coupled receptor activity) [PMID 42190653]
3. G protein-coupled receptor activity, enabled by SMO [PMID 31168089]
   input: GNAI1 [PMID 31168089]
   occurs in: non-motile cilium membrane [PMID 22072986]
   part of: smoothened signaling pathway [PMID 31168089]
   directly positively regulates (+) step 4 (GNAI1 G protein activity) [PMID 31168089]
4. G protein activity, enabled by GNAI1 [PMID 33762731]
   occurs in: cytoplasmic side of plasma membrane [PMID 12135370]
   part of: adenylate cyclase-inhibiting G protein-coupled receptor signaling pathway [PMID 34239069]
   directly negatively regulates (-) step 5 (ADCY3 adenylate cyclase activity) [PMID 33762731]
5. adenylate cyclase activity, enabled by ADCY3 [GO_REF:0000024]
   occurs in: non-motile cilium membrane [PMID 29311635]
   output: 3',5'-cyclic AMP [GO_REF:0000024]
   part of: adenylate cyclase-activating G protein-coupled receptor signaling pathway [GO_REF:0000024]

Gene products: ADCY3, GNAI1, MEGF8, MGRN1, SMO

Model: MEGF8 and MGRN1 mediate ubiquitination and degradation of smoothened (SMO) (Human).